Reaction: 3,5-Dideoxy-D-manno-octulosonate 8-phosphate + phosphate = 2-deoxy-D-ribose 5-phosphate + phosphoenolpyruvate + H2O
Not balanced or not checked.

The same reaction in each source database:
- SABIO-RK: Phosphoenolpyruvate + H2O + 2-Deoxy-D-ribose 5-phosphate = Phosphate + 3,5-Dideoxy-D-manno-octulosonate 8-phosphate

Names: 3-deoxy-7-phosphoheptulonate synthase; 3-deoxy-8-phosphooctulonate synthase
EC numbers: 2.5.1.54 (3-deoxy-7-phosphoheptulonate synthase); 2.5.1.55 (3-deoxy-8-phosphooctulonate synthase)
Source identifiers: SABIO-RK 7063
MetaNetX MNXR133161
